An enzyme class
Reactions measured:
- H2O + GTP <-> Phosphate + GDP
- ATP + Sulfate <-> Diphosphate + Adenylylsulfate
- ATP + Selenate <-> Diphosphate + Adenosine-5'-phosphoselenate
- ATP + Arsenate <-> Diphosphate + Adenylylarsenate
- ATP + Chromate <-> Diphosphate + Adenylylchromate
- ATP + Molybdate <-> Diphosphate + Adenylylmolybdate
- ATP + Phosphate <-> ADP + Diphosphate
- ATP + Tungstate <-> Diphosphate + Adenylyltungstate
- ATP + Fluorophosphate <-> Diphosphate + beta-Fluoro-ADP
- ATP + Thiosulfate <-> Diphosphate + Adenylylthiosulfate

EC 2.7.7.4, sulfate adenylyltransferase (SABIO-RK enzyme)
Other names: ATP:sulfate adenylyltransferase; ATP-sulfurylase; adenosine-5'-triphosphate sulfurylase; adenosinetriphosphate sulfurylase; adenylylsulfate pyrophosphorylase; ATP sulfurylase; ATP-sulfurylase; sulfurylase
Class: Transferases > Transferring phosphorous-containing groups > Nucleotidyltransferases